Organism: Salmonella newport (strain SL254)

Sub-pathway: AMP from ADP
Step 1 of 1: Adenylate kinase, gene adk (SNSL254_A0539), UniProt B4SWY1, EC 2.7.4.3
  AMP + ATP = 2 ADP [RHEA:12973]
  Location: Cytoplasm
  Evidence for the pathway: by sequence model

Sub-pathway: AMP from adenine
Step 1 of 1: Adenine phosphoribosyltransferase, gene apt (SNSL254_A0533), UniProt B4SWX6, EC 2.4.2.7
  AMP + diphosphate = 5-phospho-alpha-D-ribose 1-diphosphate + adenine [RHEA:16609]
  Location: Cytoplasm
  Evidence for the pathway: by sequence model

Pathway: AMP biosynthesis via salvage pathway (purine metabolism) in Salmonella newport (strain SL254).
